EC 3.5.2.6: beta-lactamase (BRENDA) (part 32 of 44)
Reaction: A beta-lactam + H2O = a substituted beta-amino acid

kcat (continued):
- 8.2 s-1 for tazobactam (enzyme diluted in HEPES buffer containing 50 microM ZnCl2 supplemented with bovine serum albumin); Pseudomonas putida [Koh 2008]
- 8.2 s-1 for ticarcillin (beta-lactamases CTX-M-25); Escherichia coli [Munday 2004]
- 8.3 s-1 for cefotaxime (at 25°C in 50 mM sodium phosphate (pH 7.0)); Serratia fonticola [Fonseca 2007]
- 8.3 s-1 for cefoxitin (25°C, pH 7.0); Pseudomonas aeruginosa [Castanheira 2004]
- 8.3 s-1 for ceftazidime (TEM-149 mutant T182M, pH 7.0, 25°C); Klebsiella aerogenes [Perilli 2008]
- 8.3 s-1 for ceftazidime (TEM-149 wild-type, pH 7.0, 25°C); Klebsiella aerogenes [Perilli 2008]
- 8.6 s-1 for Cloxacillin (enzyme 2, BRO-2); Moraxella catarrhalis [Eliasson 1992]
- 8.6 s-1 for moxalactam; Enterobacter cloacae [Mariotte-Boyer 1996]
- 8.7 s-1 for benzyl [[(2S)-2-hydroxy-3-phenylpropanoyl]oxy]carbamate (pH not specified in the publication, temperature not specified in the publication); Enterobacter cloacae [Pelto 2010]
- 80 s-1 for cefotaxime (30°C, pH 7.5); Janthinobacterium lividum [Docquier 2004]
- 80 s-1 for cephalexin (at 30°C in 50 mM sodium phosphate buffer (pH 7.0)); Serratia marcescens [Michaux 2008]
- 81 s-1 for cephalothin; Pseudomonas aeruginosa [Marchiaro 2007]
- 81 s-1 for ticarcillin; Enterobacter cloacae [Mariotte-Boyer 1996]
- 816 s-1 for amoxicillin; Enterobacter cloacae [Mariotte-Boyer 1996]
- 82 s-1 for ampicillin (pH 7.5, 37°C); Pseudomonas aeruginosa [Santella 2011]
- 82 s-1 for cephalothin (wild-type enzyme, pH 7.0, 25°C); Stenotrophomonas maltophilia [Garrity 2004]
- 83 s-1 for cefdinir (in 50 mM phosphate buffer (pH 7.0), at 30°C); Escherichia coli [Ishii 2007]
- 830 s-1 for benzylpenicillin (30°C); Fusobacterium nucleatum [Voha 2006]
- 830 s-1 for benzylpenicillin (at 30°C); Fusobacterium nucleatum [Voha 2006]
- 84 s-1 for (2S,5R,6R)-6-[[(2R)-2-carboxy-2-thiophen-3-ylacetyl]amino]-3,3-dimethyl-7-oxo-4-thia-1-azabicyclo[3.2.0]heptane-2-carboxylic acid (beta-lactamases CTX-M-26); Klebsiella pneumoniae [Munday 2004]
- 84 s-1 for aztreonam (beta-lactamases CTX-M-25); Escherichia coli [Munday 2004]
- 84 s-1 for ticarcillin (beta-lactamases CTX-M-26); Klebsiella pneumoniae [Munday 2004]
- 840 s-1 for ampicillin (pH 7.0, 30°C, mutant R234K); Pseudomonas aeruginosa [Lim 2001]
- 85 s-1 for amoxicillin (at 30°C in 100 mM sodium phosphate (pH 7)); Alkalihalobacillus clausii [Girlich 2007]
- 85 s-1 for benzylpenicillin (wild-type, 25°C, pH 7, in presence of 1.1 mM sodium bicarbonate); plasmid pGEM-T-easy [Baurin 2009]
- 85 s-1 for cephalexin (30°C, pH 7.0, plasmid-encoded, pBC1e, beta-lactamase ACT-1); Escherichia coli [Bauvois 2005]
- 890 s-1 for penicillin G (pH 7.0, 30°C, wild-type enzyme); Pseudomonas aeruginosa [Lim 2001]
- 898 s-1 for piperacillin (pH 7.4, 22°C, wild-type enzyme SHV-1); synthetic construct [Drawz 2009]
- 9 s-1 for aztreonam (wild-type enzyme); Providencia stuartii [Caporale 2004]
- 9 s-1 for cefalotin (pH 7.2, 25°C, recombinant enzyme); Escherichia coli [Makena 2015]
- 9 s-1 for ceftazidime; Klebsiella pneumoniae [Mendonca 2008]
- 9 s-1 for ceftazidime (pH 7.5, 37°C); Pseudomonas aeruginosa [Santella 2011]
- 9 s-1 for meropenem; Pseudomonas aeruginosa [Juan 2008]
- 9 s-1 for meropenem (VIM-13); Pseudomonas aeruginosa [Juan 2008]
- 9 s-1 for piperacillin; Pectobacterium carotovorum [Stoczko 2008]
- 9 s-1 for piperacillin (pH not specified in the publication, 30°C, recombinant enzyme); Pseudomonas otitidis [Borgianni 2015]
- 9 s-1 for ticarcillin; Pectobacterium carotovorum [Stoczko 2008]
- 9.15 s-1 for carbenicillin (pH 7.0, 25°C); Serratia fonticola [Fonseca 2011]
- 9.2 s-1 for cefotaxime; Enterobacter cloacae [Gacar 2005]
- 9.33 s-1 for penicillin G (in 100 mM MES (pH 6.4)); Mycobacterium tuberculosis [Hugonnet 2007]
- 9.5 s-1 for ampicillin (pH 7.0, 25°C); Serratia fonticola [Fonseca 2011]
- 9.5 s-1 for meropenem; Pseudomonas putida [Docquier 2003]
- 9.6 s-1 for cefoxitin (at 30°C in 100 mM sodium phosphate buffer, pH 7.0); Klebsiella pneumoniae [Bae 2007]
- 9.62 s-1 for ampicillin (pH 8.0, 30°C, recombinant wild-type enzyme); Mycolicibacterium smegmatis [Bansal 2017]
- 90 s-1 for cephaloridine (wild-type enzyme); Serratia marcescens [Yamaguchi 2005]
- 90 s-1 for Cloxacillin; Serratia fonticola [Peduzzi 1997]
- 90 s-1 for Oxacillin (mutant enzyme W154H, 25°C, pH 7, in presence of 50 mM sodium bicarbonate); plasmid pGEM-T-easy [Baurin 2009]
- 900 s-1 for ampicillin (pH 7.2, 25°C, recombinant enzyme); Escherichia coli [Makena 2015]
- 91 s-1 for cefotaxime (R276C mutant, 25°C); Escherichia coli [Perez-Llarena 2008]
- 910 s-1 for amoxycillin; Escherichia coli [Brun 1994]
- 92 s-1 for cefotaxime (R276W mutant, 25°C); Escherichia coli [Perez-Llarena 2008]
- 920 s-1 for cefotaxime; Serratia fonticola [Peduzzi 1997]
- 93 s-1 for nitrocefin (30°C, pH 7.0); Morganella morganii subsp. morganii [Power 2006]
- 940 s-1 for nitrocefin (pH 7.0, 30°C); Klebsiella pneumoniae [Docquier 2009]
- 940 s-1 for piperacillin; Escherichia coli [Brun 1994]
- 945 s-1 for cefotiam; Serratia fonticola [Peduzzi 1997]
- 95 s-1 for cefpirome (at 30°C in 100 mM sodium phosphate (pH 7)); Alkalihalobacillus clausii [Girlich 2007]
- 95 s-1 for Loracarbef (enzyme 2, BRO-2); Moraxella catarrhalis [Eliasson 1992]
- 950 s-1 for penicillin G (pH and temperature not specified in the publication, wild-type enzyme); plasmid pBG66 [Brown 2009]
- 955 s-1 for ampicillin (pH 7.0, 30°C); Klebsiella pneumoniae [Docquier 2009]
- 96 s-1 for nitrocefin (lactamase Cu-L1, 25°C, pH 7.0); Escherichia coli [Hu 2009a]
- 96 s-1 for nitrocefin (pH and temperature not specified in the publication); Acinetobacter sp. [Drawz 2010]
- 96 s-1 for nitrocefin (pH and temperature not specified in the publication, OXA-1 beta-lactamase); plasmid RGN238 [Drawz 2010]
- 97 s-1 for benzylpenicillin (at 30°C in 100 mM sodium phosphate (pH 7)); Alkalihalobacillus clausii [Girlich 2007]
- 976 s-1 for piperacillin (pH 7.4, 22°C, wild-type enzyme SHV-1); synthetic construct [Drawz 2009]
- 989 s-1 for ampicillin (pH 7.4, 22°C, wild-type enzyme SHV-1); synthetic construct [Drawz 2009]
- for aztreonam (unable to determine as Km is too high); Pseudomonas putida [Koh 2008]
- for cefepime (above 8, enzyme diluted in HEPES buffer containing 50 microM ZnCl2 supplemented with bovine serum albumin); Pseudomonas putida [Koh 2008]
- for ertapenem (above 25, enzyme diluted in HEPES buffer containing 50 microM ZnCl2 supplemented with bovine serum albumin); Pseudomonas putida [Koh 2008]

kcat/KM:
- 0.014 mM-1 s-1 for cephalothin (mutant enzyme W154G, 25°C, pH 7, in presence of 50 mM sodium bicarbonate); plasmid pGEM-T-easy [Baurin 2009]
- 0.03 mM-1 s-1 for cephaloridine (mutant enzyme W154G, 25°C, pH 7, in presence of 50 mM sodium bicarbonate); plasmid pGEM-T-easy [Baurin 2009]
- 0.056 mM-1 s-1 for ampicillin (mutant enzyme W154G, 25°C, pH 7, in presence of 1.1 mM sodium bicarbonate); plasmid pGEM-T-easy [Baurin 2009]
- 0.067 mM-1 s-1 for benzylpenicillin (mutant enzyme W154G, 25°C, pH 7, in presence of 1.1 mM sodium bicarbonate); plasmid pGEM-T-easy [Baurin 2009]
- 0.1 mM-1 s-1 for meropenem (30°C, pH not specified in the publication); Acinetobacter bereziniae [Bonnin 2012]
- 0.102 mM-1 s-1 for Bocillin-FL (pH 8.0, 30°C, recombinant enzyme Y194F); Mycolicibacterium smegmatis [Bansal 2017]
- 0.18 mM-1 s-1 for moxalactam (pH 7.0, 25°C); Serratia fonticola [Fonseca 2011]
- 0.2 mM-1 s-1 for cefuroxime (wild-type, pH 7.0, 22°C); Bacillus licheniformis [Wong 2011]
- 0.206 mM-1 s-1 for Bocillin-FL (pH 8.0, 30°C, recombinant enzyme E193A); Mycolicibacterium smegmatis [Bansal 2017]
- 0.21 mM-1 s-1 for nitrocefin (pH 7.5, 25°C, recombinant His-tagged mutant E162A); Klebsiella pneumoniae [Kumar 2018]
- 0.25 mM-1 s-1 for cephalothin (mutant enzyme W154A, 25°C, pH 7, in presence of 50 mM sodium bicarbonate); plasmid pGEM-T-easy [Baurin 2009]
- 0.26 mM-1 s-1 for cefoxitin (pH 7.0, 30°C); Klebsiella pneumoniae [Docquier 2009]
- 0.3 mM-1 s-1 for meropenem (pH 6.5, 22°C, recombinant enzyme); Mycobacterium tuberculosis [Hazra 2014]
- 0.3 mM-1 s-1 for nitrocefin (mutant enzyme W154A, 25°C, pH 7, in presence of 50 mM sodium bicarbonate); plasmid pGEM-T-easy [Baurin 2009]
- 0.32 mM-1 s-1 for cefoxitin (pH 7.0, 25°C); Serratia fonticola [Fonseca 2011]
- 0.47 mM-1 s-1 for 3-([3-[benzyl(methyl)amino]-3-oxopropanoyl]oxy)benzoic acid (pH 7.5, 25°C); Enterobacter cloacae [Adediran 2010]
- 0.53 mM-1 s-1 for benzylpenicillin (mutant enzyme W154A, 25°C, pH 7, in presence of 1.1 mM sodium bicarbonate); plasmid pGEM-T-easy [Baurin 2009]
- 0.57 mM-1 s-1 for nitrocefin (pH 7.0, 25°C); Serratia fonticola [Fonseca 2011]
- 0.63 mM-1 s-1 for tebipenem (pH 6.5, 22°C, recombinant enzyme); Mycobacterium tuberculosis [Hazra 2014]
- 0.66 mM-1 s-1 for nitrocefin (pH 7.5, 25°C, recombinant His-tagged mutant E164A); Klebsiella pneumoniae [Kumar 2018]
- 0.88 mM-1 s-1 for cefotaxime (pH 7.0, 22°C, wild-type enzyme); plasmid pQE32Chl17 [De Wals 2009]
- 1 mM-1 s-1 for cephalothin (30°C, pH not specified in the publication); Acinetobacter bereziniae [Bonnin 2012]
- 1.1 mM-1 s-1 for (6R,7R)-3-[(acetyloxy)methyl]-7-(hydroxyamino)-8-oxo-5-thia-1-azabicyclo[4.2.0]oct-2-ene-2-carboxylate (pH and temperature not specified in the publication); Enterobacter cloacae [Ganta 2009]
- 1.1 mM-1 s-1 for cefepime (pH 7.0, 30°C); Klebsiella pneumoniae [Docquier 2009]
- 1.15 mM-1 s-1 for ampicillin (mutant enzyme W154A, 25°C, pH 7, in presence of 1.1 mM sodium bicarbonate); plasmid pGEM-T-easy [Baurin 2009]
- 1.3 mM-1 s-1 for ertapenem (pH 7.0, 30°C); Klebsiella pneumoniae [Docquier 2009]
- 1.38 mM-1 s-1 for (6R,7R)-3-[(acetyloxy)methyl]-7-[formyl(hydroxy)amino]-8-oxo-5-thia-1-azabicyclo[4.2.0]oct-2-ene-2-carboxylate (pH and temperature not specified in the publication); Enterobacter cloacae [Ganta 2009]
- 1.4 mM-1 s-1 for meropenem (pH 7.5, 30°C); Pseudomonas aeruginosa [Borgianni 2011]
- 1.48 mM-1 s-1 for nitrocefin (pH 8.0, 30°C, recombinant wild-type enzyme); Mycolicibacterium smegmatis [Bansal 2017]
- 1.57 mM-1 s-1 for cephalothin (pH 8.0, 30°C, recombinant wild-type enzyme); Mycolicibacterium smegmatis [Bansal 2017]
- 1.59 mM-1 s-1 for (6R,7R)-3-[(acetyloxy)methyl]-7-amino-8-oxo-5-thia-1-azabicyclo[4.2.0]oct-2-ene-2-carboxylate (pH and temperature not specified in the publication); Enterobacter cloacae [Ganta 2009]
- 1.67 mM-1 s-1 for doripenem (pH 6.5, 22°C, recombinant enzyme); Mycobacterium tuberculosis [Hazra 2014]
- 1.67 mM-1 s-1 for ertapenem (pH 6.5, 22°C, recombinant enzyme); Mycobacterium tuberculosis [Hazra 2014]
- 1.89 mM-1 s-1 for cephalothin (pH 7.5, 25°C, recombinant His-tagged mutant E164A); Klebsiella pneumoniae [Kumar 2018]
- 10 mM-1 s-1 for cefotaxime (pH 7.0, 30°C); Klebsiella pneumoniae [Docquier 2009]
- 10 mM-1 s-1 for cephalexin (pH and temperature not specified in the publication, wild-type enzyme); plasmid pBG66 [Brown 2009]
- 10 mM-1 s-1 for cephaloridine (mutant enzyme W154A, 25°C, pH 7, in presence of 1.1 mM sodium bicarbonate); plasmid pGEM-T-easy [Baurin 2009]
- 100 mM-1 s-1 for (6R,7R)-3-[(acetyloxy)methyl]-7-[hydroxy(phenylacetyl)amino]-8-oxo-5-thia-1-azabicyclo[4.2.0]oct-2-ene-2-carboxylate (pH and temperature not specified in the publication); Enterobacter cloacae [Ganta 2009]
- 100 mM-1 s-1 for nitrocefin (mutant enzyme W154H, 25°C, pH 7, in presence of 1.1 mM sodium bicarbonate); plasmid pGEM-T-easy [Baurin 2009]
- 100 mM-1 s-1 for panipenem (pH 7.0, 30°C); Klebsiella pneumoniae [Docquier 2009]
- 1000 mM-1 s-1 for Cloxacillin (wild-type, 25°C, pH 7, in presence of 50 mM sodium bicarbonate); plasmid pGEM-T-easy [Baurin 2009]
- 1000 mM-1 s-1 for Imipenem (pH 7.4, 22°C, T237S mutant enzyme); plasmid pBC [Papp-Wallace 2010]
- 1000 mM-1 s-1 for Imipenem (pH 7.4, 22°C, wild-type enzyme); plasmid pBC [Papp-Wallace 2010]
- 1000 mM-1 s-1 for nitrocefin (pH 7.2, 37°C, recombinant enzyme); Aliivibrio salmonicida [Kristiansen 2015]
- 10000 mM-1 s-1 for cephalothin (pH 7.0, 30°C); Aeromonas enteropelogenes [De Luca 2010]
- 10000 mM-1 s-1 for nitrocefin (pH 7.4, 22°C, T237S mutant enzyme); plasmid pBC [Papp-Wallace 2010]
- 1008.4 mM-1 s-1 for ampicillin (pH 8.0, 30°C, recombinant wild-type enzyme); Mycolicibacterium smegmatis [Bansal 2017]
- 10450 mM-1 s-1 for nitrocefin (pH and temperature not specified in the publication); Acinetobacter sp. [Drawz 2010]
- 10450 mM-1 s-1 for nitrocefin (pH and temperature not specified in the publication, OXA-1 beta-lactamase); plasmid RGN238 [Drawz 2010]
- 1050 mM-1 s-1 for amoxicillin (pH and temperature not specified in the publication); Pseudomonas luteola [Doublet 2010]
- 109 mM-1 s-1 for 3-nitrophenyl (2S)-2-hydroxy-3-phenylpropanoate (pH not specified in the publication, temperature not specified in the publication); Enterobacter cloacae [Pelto 2010]
- 10900 mM-1 s-1 for nitrocefin (pH 7.2, 25°C, recombinant enzyme); Escherichia coli [Makena 2015]
- 11 mM-1 s-1 for cefuroxime (pH 7.2, 25°C); Achromobacter sp. sallbros1 [El Salabi 2012]
- 11000 mM-1 s-1 for nitrocefin (pH 7.4, 22°C, wild-type enzyme SHV-1); synthetic construct [Drawz 2009]
- 1140 mM-1 s-1 for piperacillin (pH and temperature not specified in the publication); Pseudomonas luteola [Doublet 2010]
- 11672.4 mM-1 s-1 for piperacillin (pH 7.5, 25°C, recombinant His-tagged wild-type enzyme); Klebsiella pneumoniae [Kumar 2018]
- 11910 mM-1 s-1 for cefuroxime (pH and temperature not specified in the publication); Pseudomonas luteola [Doublet 2010]
- 12 mM-1 s-1 for ampicillin (mutant enzyme W154A, 25°C, pH 7, in presence of 50 mM sodium bicarbonate); plasmid pGEM-T-easy [Baurin 2009]
- 12 mM-1 s-1 for cephaloridine (mutant enzyme W154G, 25°C, pH 7, in presence of 1.1 mM sodium bicarbonate); plasmid pGEM-T-easy [Baurin 2009]
- 12 mM-1 s-1 for Cloxacillin (mutant enzyme W154F, 25°C, pH 7, in presence of 50 mM sodium bicarbonate); plasmid pGEM-T-easy [Baurin 2009]
- 120 mM-1 s-1 for (6R,7Z)-7-(hydroxyimino)-3-methyl-8-oxo-5-thia-1-azabicyclo[4.2.0]oct-2-ene-2-carboxylate 5,5-dioxide (pH and temperature not specified in the publication); Enterobacter cloacae [Ganta 2009]
- 120 mM-1 s-1 for ampicillin (mutant enzyme W154H, 25°C, pH 7, in presence of 50 mM sodium bicarbonate); plasmid pGEM-T-easy [Baurin 2009]
- 120 mM-1 s-1 for benzyl [[(2S)-2-hydroxy-3-phenylpropanoyl]oxy]carbamate (pH not specified in the publication, temperature not specified in the publication); Enterobacter cloacae [Pelto 2010]
- 120 mM-1 s-1 for cephalothin (pH 7.4, 22°C, wild-type enzyme SHV-1); synthetic construct [Drawz 2009]
- 1200 mM-1 s-1 for ampicillin (pH 7.2, 25°C, recombinant enzyme); Escherichia coli [Makena 2015]
- 1200 mM-1 s-1 for aztreonam (pH 7.0, 30°C); Klebsiella pneumoniae [Lee 2011]
- 1200 mM-1 s-1 for cefotaxime (pH 7.0, 30°C); Klebsiella pneumoniae [Lee 2011]
- 12000 mM-1 s-1 for piperacillin (pH 7.4, 22°C, wild-type enzyme SHV-1); synthetic construct [Drawz 2009]
- 122 mM-1 s-1 for ampicillin (pH 7.2, 25°C); Achromobacter sp. sallbros1 [El Salabi 2012]
- 1242 mM-1 s-1 for cefazolin (pH 7.0, 22°C, mutant enzyme G240H); plasmid pQE32Chl17 [De Wals 2009]
- 13 mM-1 s-1 for ampicillin (mutant enzyme W154H, 25°C, pH 7, in presence of 1.1 mM sodium bicarbonate); plasmid pGEM-T-easy [Baurin 2009]
- 13 mM-1 s-1 for benzylpenicillin (mutant enzyme W154G, 25°C, pH 7, in presence of 50 mM sodium bicarbonate); plasmid pGEM-T-easy [Baurin 2009]
- 13 mM-1 s-1 for Cloxacillin (mutant enzyme W154G, 25°C, pH 7, in presence of 1.1 mM sodium bicarbonate); plasmid pGEM-T-easy [Baurin 2009]
- 13 mM-1 s-1 for ertapenem (pH 7.2, 25°C); Achromobacter sp. sallbros1 [El Salabi 2012]
- 130 mM-1 s-1 for benzylpenicillin (mutant enzyme W154A, 25°C, pH 7, in presence of 50 mM sodium bicarbonate); plasmid pGEM-T-easy [Baurin 2009]
- 130 mM-1 s-1 for cefoxitin (pH 7.2, 25°C, recombinant enzyme); Escherichia coli [Makena 2015]
- 130 mM-1 s-1 for cefuroxime (pH 7.5, 30°C); Pseudomonas aeruginosa [Borgianni 2011]
- 130 mM-1 s-1 for nitrocefin (mutant enzyme W154G, 25°C, pH 7, in presence of 50 mM sodium bicarbonate); plasmid pGEM-T-easy [Baurin 2009]
- 130 mM-1 s-1 for nitrocefin (pH 7.5, 25°C, recombinant His-tagged wild-type enzyme); Klebsiella pneumoniae [Kumar 2018]
- 130 mM-1 s-1 for Oxacillin (mutant enzyme W154A, 25°C, pH 7, in presence of 50 mM sodium bicarbonate); plasmid pGEM-T-easy [Baurin 2009]
- 1300 mM-1 s-1 for cefepime (pH 7.0, 30°C); Klebsiella pneumoniae [Lee 2011]
- 13000 mM-1 s-1 for nitrocefin (pH 7.4, 22°C, T237A mutant enzyme); plasmid pBC [Papp-Wallace 2010]
- 14 mM-1 s-1 for cephalothin (mutant enzyme W154A, 25°C, pH 7, in presence of 1.1 mM sodium bicarbonate); plasmid pGEM-T-easy [Baurin 2009]
- 14.1 mM-1 s-1 for ampicillin (pH 7.0, 25°C); Serratia fonticola [Fonseca 2011]
- 140 mM-1 s-1 for cefoxitin (pH 7.2, 25°C, recombinant enzyme); Escherichia coli [Makena 2015]
- 140 mM-1 s-1 for meropenem (pH 7.5, 37°C); Pseudomonas aeruginosa [Santella 2011]
- 1400 mM-1 s-1 for nitrocefin (pH 7.0, 30°C); Klebsiella pneumoniae [Lee 2011]
- 1400 mM-1 s-1 for Oxacillin (pH 7.0, 30°C); Klebsiella pneumoniae [Docquier 2009]
- 14000 mM-1 s-1 for meropenem (pH not specified in the publication, 30°C, recombinant enzyme); Pseudomonas otitidis [Borgianni 2015]
- 14000 mM-1 s-1 for penicillin G (pH 7.0, 30°C); Aeromonas enteropelogenes [De Luca 2010]
- 150 mM-1 s-1 for benzylpenicillin (30°C, pH not specified in the publication); Acinetobacter bereziniae [Bonnin 2012]
- 150 mM-1 s-1 for cefoxitin (pH 7.2, 25°C, recombinant enzyme); Escherichia coli [Makena 2015]
- 150 mM-1 s-1 for ticarcillin (pH 7.5, 30°C); Pseudomonas aeruginosa [Borgianni 2011]
- 1500 mM-1 s-1 for benzylpenicillin (wild-type, 25°C, pH 7, in presence of 1.1 mM sodium bicarbonate); plasmid pGEM-T-easy [Baurin 2009]
- 1500 mM-1 s-1 for cefalotin (pH 7.2, 25°C, recombinant enzyme); Escherichia coli [Makena 2015]
- 1500 mM-1 s-1 for cefepime (pH 7.5, 37°C); Pseudomonas aeruginosa [Santella 2011]
- 15000 mM-1 s-1 for ertapenem (pH not specified in the publication, 30°C, recombinant enzyme); Pseudomonas otitidis [Borgianni 2015]
- 155.2 mM-1 s-1 for ceftriaxone (pH 8.0, 30°C, recombinant wild-type enzyme); Mycolicibacterium smegmatis [Bansal 2017]
- 16 mM-1 s-1 for cephaloridine (mutant enzyme W154F, 25°C, pH 7, in presence of 50 mM sodium bicarbonate); plasmid pGEM-T-easy [Baurin 2009]
- 16 mM-1 s-1 for Oxacillin (mutant enzyme W154F, 25°C, pH 7, in presence of 50 mM sodium bicarbonate); plasmid pGEM-T-easy [Baurin 2009]
- 160 mM-1 s-1 for cefuroxime (pH 7.2, 37°C, recombinant enzyme); Aliivibrio salmonicida [Kristiansen 2015]
- 1600 mM-1 s-1 for cefalotin (pH 7.2, 25°C, recombinant enzyme); Escherichia coli [Makena 2015]
- 1600 mM-1 s-1 for cefotaxime (pH 7.5, 37°C); Pseudomonas aeruginosa [Santella 2011]
- 17.4 mM-1 s-1 for benzyl [[(2R)-2-hydroxy-3-phenylpropanoyl]oxy]carbamate (pH not specified in the publication, temperature not specified in the publication); Enterobacter cloacae [Pelto 2010]
- 17.5 mM-1 s-1 for Oxacillin (mutant enzyme W154G, 25°C, pH 7, in presence of 1.1 mM sodium bicarbonate); plasmid pGEM-T-easy [Baurin 2009]
- 170 mM-1 s-1 for cefoxitin (pH 7.2, 25°C, recombinant enzyme); Escherichia coli [Makena 2015]
- 170 mM-1 s-1 for piperacillin (pH not specified in the publication, 30°C, recombinant enzyme); Pseudomonas otitidis [Borgianni 2015]
- 1700 mM-1 s-1 for doripenem (pH 7.2, 25°C, recombinant enzyme); Escherichia coli [Makena 2015]
- 17000 mM-1 s-1 for ampicillin (pH 7.4, 22°C, wild-type enzyme SHV-1); synthetic construct [Drawz 2009]
- 17000 mM-1 s-1 for ampicillin (pH 7.5, 25°C, recombinant His-tagged wild-type enzyme); Klebsiella pneumoniae [Kumar 2018]
- 17000 mM-1 s-1 for cefotaxime (pH 7.0, 30°C); Aeromonas enteropelogenes [De Luca 2010]
- 170000 mM-1 s-1 for nitrocefin (wild-type, 25°C, pH 7, in presence of 50 mM sodium bicarbonate); plasmid pGEM-T-easy [Baurin 2009]
- 1753.2 mM-1 s-1 for piperacillin (pH 8.0, 30°C, recombinant wild-type enzyme); Mycolicibacterium smegmatis [Bansal 2017]
- 18 mM-1 s-1 for cephaloridine (wild-type, 25°C, pH 7, in presence of 1.1 mM sodium bicarbonate); plasmid pGEM-T-easy [Baurin 2009]
- 18 mM-1 s-1 for Cloxacillin (mutant enzyme W154G, 25°C, pH 7, in presence of 50 mM sodium bicarbonate); plasmid pGEM-T-easy [Baurin 2009]
- 180 mM-1 s-1 for cefoxitin (pH 7.2, 25°C, recombinant enzyme); Escherichia coli [Makena 2015]
- 180 mM-1 s-1 for cefoxitin (pH 7.5, 30°C); Pseudomonas aeruginosa [Borgianni 2011]
- 180 mM-1 s-1 for ceftazidime (pH 7.2, 25°C, recombinant enzyme); Escherichia coli [Makena 2015]
- 180 mM-1 s-1 for cephaloridine (wild-type, 25°C, pH 7, in presence of 50 mM sodium bicarbonate); plasmid pGEM-T-easy [Baurin 2009]
- 1800 mM-1 s-1 for ceftazidime (pH 7.0, 30°C); Klebsiella pneumoniae [Lee 2011]
- 1800 mM-1 s-1 for ticarcillin (pH 7.5, 37°C); Pseudomonas aeruginosa [Santella 2011]
- 18610 mM-1 s-1 for Oxacillin (pH and temperature not specified in the publication); Acinetobacter sp. [Drawz 2010]
- 18610 mM-1 s-1 for Oxacillin (pH and temperature not specified in the publication, OXA-1 beta-lactamase); plasmid RGN238 [Drawz 2010]
- 18710 mM-1 s-1 for benzylpenicillin (pH 7.0, 22°C, wild-type enzyme); plasmid pQE32Chl17 [De Wals 2009]
- 19 mM-1 s-1 for ampicillin (mutant enzyme W154F, 25°C, pH 7, in presence of 50 mM sodium bicarbonate); plasmid pGEM-T-easy [Baurin 2009]
- 19 mM-1 s-1 for meropenem (pH 7.2, 25°C); Achromobacter sp. sallbros1 [El Salabi 2012]
- 190 mM-1 s-1 for nitrocefin (mutant enzyme W154H, 25°C, pH 7, in presence of 50 mM sodium bicarbonate); plasmid pGEM-T-easy [Baurin 2009]
- 1900 mM-1 s-1 for cefalotin (pH 7.2, 25°C, recombinant enzyme); Escherichia coli [Makena 2015]
- 1900 mM-1 s-1 for doripenem (pH 7.2, 25°C, recombinant enzyme); Klebsiella pneumoniae [Makena 2015]
- 1900 mM-1 s-1 for piperacillin (pH 7.5, 37°C); Pseudomonas aeruginosa [Santella 2011]
- 2 mM-1 s-1 for ceftazidime (pH 7.2, 25°C); Achromobacter sp. sallbros1 [El Salabi 2012]
- 2 mM-1 s-1 for Cloxacillin (mutant enzyme W154A, 25°C, pH 7, in presence of 1.1 mM sodium bicarbonate); plasmid pGEM-T-easy [Baurin 2009]
- 2 mM-1 s-1 for Oxacillin (30°C, pH not specified in the publication); Acinetobacter bereziniae [Bonnin 2012]
- 2.02 mM-1 s-1 for (6R,7R)-3-[(acetyloxy)methyl]-7-[hydroxy(phenylacetyl)amino]-8-oxo-5-thia-1-azabicyclo[4.2.0]oct-2-ene-2-carboxylate (pH and temperature not specified in the publication); Escherichia coli [Ganta 2009]
- 2.36 mM-1 s-1 for 3-([[2-benzyl-3-oxo-3-(benzylamino)propanoyl]oxy]methyl)benzoic acid (pH 7.5, 25°C); Enterobacter cloacae [Adediran 2010]
- 2.4 mM-1 s-1 for ceftazidime (pH 7.2, 37°C, recombinant enzyme); Aliivibrio salmonicida [Kristiansen 2015]
- 2.8 mM-1 s-1 for benzyl [[(2S)-2-hydroxypropanoyl]oxy]carbamate (pH not specified in the publication, temperature not specified in the publication); Enterobacter cloacae [Pelto 2010]
- 2.9 mM-1 s-1 for faropenem (pH 7.0, 30°C); Klebsiella pneumoniae [Docquier 2009]
- 20 mM-1 s-1 for cephalothin (mutant enzyme W154H, 25°C, pH 7, in presence of 1.1 mM sodium bicarbonate); plasmid pGEM-T-easy [Baurin 2009]
- 200 mM-1 s-1 for ceftazidime (pH 7.2, 25°C, recombinant enzyme); Escherichia coli [Makena 2015]
- 200 mM-1 s-1 for cephaloridine (pH and temperature not specified in the publication); Acinetobacter sp. [Drawz 2010]
- 200 mM-1 s-1 for cephaloridine (pH and temperature not specified in the publication, OXA-1 beta-lactamase); plasmid RGN238 [Drawz 2010]
- 2000 mM-1 s-1 for Cloxacillin (wild-type, 25°C, pH 7, in presence of 1.1 mM sodium bicarbonate); plasmid pGEM-T-easy [Baurin 2009]

References:
[Peduzzi 1997] Peduzzi, J.; Farzaneh, S.; Reynaud, A.; Barthelemy, M.; Labia, R. Characterization and amino acid sequence analysis of a new oxyimino cephalosporin-hydrolysing class A beta-lactamase from Serratia fonticolc CUV (1997), Biochim. Biophys. Acta, 1341, 58-70.
[Mariotte-Boyer 1996] Mariotte-Boyer, S.; Nicolas-Chanoine, M.H.; Labia, R. A kinetic study of NMC-A beta-lactamase, an Ambler class A carbapenemase also hydrolysing cephamycins (1996), FEMS Microbiol. Lett., 143, 29-33.
[Brun 1994] Brun, T.; Peduzzi, J.; Canica, M.M.; Gerard, P.; Nevot, P.; Barthelemy, M.; Labia, R. Characterization and amino acid sequence of IRT-4, a novel TEM-type enzyme with a decreased susceptibility to beta-lactamase inhibitors (1994), FEMS Microbiol. Lett., 120, 111-118.
[Eliasson 1992] Eliasson, I.; Kamme, C.; Vang, M.; Waley, S.G. Characterization of cell-bound papain-soluble beta-lactamases in BRO-1 and BRO-2 producing strains of Moraxella (Branhamella) catarrhalis and Moraxella nonliquefaciens (1992), Eur. J. Clin. Microbiol. Infect. Dis., 11, 313-321.
[Lim 2001] Lim, D.; Sanschagrin, F.; Passmore, L.; De Castro, L.; Levesque, R.C.; Strynadka, N.C. Insights into the molecular basis for the carbenicillinase activity of PSE-4 beta-lactamase from crystallographic and kinetic studies (2001), Biochemistry, 40, 395-402.
[Garrity 2004] Garrity, J.D.; Carenbauer, A.L.; Herron, L.R.; Crowder, M.W. Metal binding Asp-120 in metallo-beta-lactamase L1 from Stenotrophomonas maltophilia plays a crucial role in catalysis (2004), J. Biol. Chem., 279, 920-927.
[Caporale 2004] Caporale, B.; Franceschini, N.; Perilli, M.; Segatore, B.; Rossolini, G.M.; Amicosante, G. Biochemical characterization of laboratory mutants of extended-spectrum beta-lactamase TEM-60 (2004), Antimicrob. Agents Chemother., 48, 3579-3582.
[Castanheira 2004] Castanheira, M.; Toleman, M.A.; Jones, R.N.; Schmidt, F.J.; Walsh, T.R. Molecular characterization of a beta-lactamase gene, blaGIM-1, encoding a new subclass of metallo-beta-lactamase (2004), Antimicrob. Agents Chemother., 48, 4654-4661.
[Docquier 2004] Docquier, J.D.; Lopizzo, T.; Liberatori, S.; Prenna, M.; Thaller, M.C.; Frere, J.M.; Rossolini, G.M. Biochemical characterization of the THIN-B metallo-beta-lactamase of Janthinobacterium lividum (2004), Antimicrob. Agents Chemother., 48, 4778-4783.
[Munday 2004] Munday, C.J.; Boyd, D.A.; Brenwald, N.; Miller, M.; Andrews, J.M.; Wise, R.; Mulvey, M.R.; Hawkey, P.M. Molecular and kinetic comparison of the novel extended-spectrum beta-lactamases CTX-M-25 and CTX-M-26 (2004), Antimicrob. Agents Chemother., 48, 4829-4834.
[Bauvois 2005] Bauvois, C.; Ibuka, A.S.; Celso, A.; Alba, J.; Ishii, Y.; Frere, J.M.; Galleni, M. Kinetic properties of four plasmid-mediated AmpC beta-lactamases (2005), Antimicrob. Agents Chemother., 49, 4240-4246.
[Gacar 2005] Gacar, G.G.; Midilli, K.; Kolayli, F.; Ergen, K.; Gundes, S.; Hosoglu, S.; Karadenizli, A.; Vahaboglu, H. Genetic and enzymatic properties of metallo-beta-lactamase VIM-5 from a clinical isolate of Enterobacter cloacae (2005), Antimicrob. Agents Chemother., 49, 4400-4403.
[Voha 2006] Voha, C.; Docquier, J.D.; Rossolini, G.M.; Fosse, T. Genetic and biochemical characterization of FUS-1 (OXA-85), a narrow-spectrum class D beta-lactamase from Fusobacterium nucleatum subsp. polymorphum (2006), Antimicrob. Agents Chemother., 50, 2673-2679.
[Power 2006] Power, P.; Galleni, M.; Ayala, J.A.; Gutkind, G. Biochemical and molecular characterization of three new variants of AmpC beta-lactamases from Morganella morganii (2006), Antimicrob. Agents Chemother., 50, 962-967.
[Yamaguchi 2005] Yamaguchi, Y.; Kuroki, T.; Yasuzawa, H.; Higashi, T.; Jin, W.; Kawanami, A.; Yamagata, Y.; Arakawa, Y.; Goto, M.; Kurosaki, H. Probing the role of Asp-120(81) of metallo-beta-lactamase (IMP-1) by site-directed mutagenesis, kinetic studies, and X-ray crystallography (2005), J. Biol. Chem., 280, 20824-20832.
[Docquier 2003] Docquier, J.D.; Riccio, M.L.; Mugnaioli, C.; Luzzaro, F.; Endimiani, A.; Toniolo, A.; Amicosante, G.; Rossolini, G.M. IMP-12, a new plasmid-encoded metallo-beta-lactamase from a Pseudomonas putida clinical isolate. (2003), Antimicrob. Agents Chemother., 47, 1522-1528.
[Girlich 2007] Girlich, D. ; Leclercq, R. ; Naas, T.; Nordmanni, P. Molecular and biochemical characterization of the chromosome-encoded class A beta-lactamase BCL-1 from Bacillus clausii (2007), Antimicrob. Agents Chemother., 51, 4009-4014.
[Fonseca 2007] Fonseca, F.; Sarmento, A.C.; Henriques, I.; Samyn, B.; van Beeumen, J.; Domingues,P.; Domingues, M.R.; Saavedra, M.J.; and Correia, A. Biochemical characterization of SFC-1, a class A carbapenem-hydrolyzing beta-lactamase (2007), Antimicrob. Agents Chemother., 51, 4512-4514.
[Marchiaro 2007] Marchiaro, P.; Tomatis, P.E.; Mussi, M.A.; Pasteran, F.; Viale, A.M; Limansky, A.S.; Vila, A.J. Biochemical characterization of metallo-beta-lactamase VIM-11 from a Pseudomonas aeruginosa clinical strain (2007), Antimicrob. Agents Chemother., 52, 2250-2252.
[Hugonnet 2007] Hugonnet, J.E.; Blanchard, J.S. Irreversible inhibition of the Mycobacterium tuberculosis beta-lactamase by clavulanate (2007), Biochemistry, 46, 11998-12004.
[Bae 2007] Bae, I.K.; Lee, Y-N.; Jeong, S.H.; Hong, S.G.; Lee, J.H.; Lee, S.H.; Kim, H.J.; Youn, H. Genetic and biochemical characterization of GES-5, an extended-spectrum class A beta-lactamase from Klebsiella pneumoniae (2007), Diagn. Microbiol. Infect. Dis., 58, 465-468.
[Michaux 2008] Michaux, C.; Massant, J.; Kerff, F.; Frere, J.M.; Docquier, J.D.; Vandenberghe, I.; Samyn, B.; Pierrard, A.; Feller, G.; Charlier, P.; Van Beeumen, J.; Wouters, J. Crystal structure of a cold-adapted class C beta-lactamase (2008), FEBS J., 275, 1687-1697.
[Ishii 2007] Ishii, Y.; Galleni, M.; Ma, L.; Frere, J.-M.; Yamaguchi, K. Biochemical characterisation of the CTX-M-14 beta-lactamase (2007), Int. J. Antimicrob. Agents, 29, 159-164.
[Juan 2008] Juan, C.; Beceiro, A.; Gutiérrez, O.; Albertí, S.; Garau, M.; Pérez, J.L.; Bou, G.; Oliver, A. Characterization of the new metallo-beta-lactamase VIM-13 and its integron-borne gene from a Pseudomonas aeruginosa clinical isolate in Spain (2008), Antimicrob. Agents Chemother., 52, 3589-3596.
[Koh 2008] Koh, T.H.; Yamaguchi, K.; Ishii, Y. Characterisation of the metallo-beta-lactamase VIM-6 and its genetic support (2008), Int. J. Antimicrob. Agents, 32, 446-449.
[Mendonca 2008] Mendonca, N.; Manageiro, V.; Bonnet, R.; Canica, M. Biochemical characterization of SHV-55, an extended-spectrum class a beta -lactamase from Klebsiella pneumoniae (2008), Antimicrob. Agents Chemother., 52, 1897-1898.
[Stoczko 2008] Stoczko, M.; Frere, J.; Rossolini, G.M.; Docquier, J. Functional diversity among metallo-beta -lactamases: characterization of the CAR-1 enzyme of Erwinia carotovora (2008), Antimicrob. Agents Chemother., 52, 2473-2479.
[Perilli 2008] Perilli, M.; Celenza, G.; De Santis, F.; Pellegrini, C.; Forcella, C.; Rossolini, G.M.; Stefani, S.; Amicosante, G. E240V substitution increases catalytic efficiency toward ceftazidime in a new natural TEM-type extended-spectrum beta -lactamase, TEM-149, from Enterobacter aerogenes and Serratia marcescens clinical isolates (2008), Antimicrob. Agents Chemother., 52, 915-919.
[Hu 2009a] Hu, Z.; Spadafora, L.J.; Hajdin, C.E.; Bennett, B.; Crowder, M.W. Structure and mechanism of copper- and nickel-substituted analogues of metallo-beta -lactamase L1 (2009), Biochemistry, 48, 2981-2989.
[Perez-Llarena 2008] Perez-Llarena, F.J.; Cartelle, M.; Mallo, S.; Beceiro, A.; Perez, A.; Villanueva, R.; Romero, A.; Bonnet, R.; Bou, G. Structure-function studies of arginine at position 276 in CTX-M beta -lactamases (2008), J. Antimicrob. Chemother., 61, 792-797.
[Drawz 2010] Drawz, S.M.; Bethel, C.R.; Doppalapudi, V.R.; Sheri, A.; Pagadala, S.R.; Hujer, A.M.; Skalweit, M.J.; Anderson, V.E.; Chen, S.G.; Buynak, J.D.; Bonomo, R.A. Penicillin sulfone inhibitors of class D beta-lactamases (2010), Antimicrob. Agents Chemother., 54, 1414-1424.
[De Luca 2010] De Luca, F.; Giraud-Morin, C.; Rossolini, G.M.; Docquier, J.D.; Fosse, T. Genetic and biochemical characterization of TRU-1, the endogenous class C beta-lactamase from Aeromonas enteropelogenes (2010), Antimicrob. Agents Chemother., 54, 1547-1554.
[Papp-Wallace 2010] Papp-Wallace, K.M.; Taracila, M.; Hornick, J.M.; Hujer, A.M.; Hujer, K.M.; Distler, A.M.; Endimiani, A.; Bonomo, R.A. Substrate selectivity and a novel role in inhibitor discrimination by residue 237 in the KPC-2 beta-lactamase (2010), Antimicrob. Agents Chemother., 54, 2867-2877.
[Doublet 2010] Doublet, B.; Robin, F.; Casin, I.; Fabre, L.; Le Fleche, A.; Bonnet, R.; Weill, F.X. Molecular and biochemical characterization of the natural chromosome-encoded class A beta-lactamase from Pseudomonas luteola (2010), Antimicrob. Agents Chemother., 54, 45-51.
[Baurin 2009] Baurin, S.; Vercheval, L.; Bouillenne, F.; Falzone, C.; Brans, A.; Jacquamet, L.; Ferrer, J.L.; Sauvage, E.; Dehareng, D.; Frere, J.M.; Charlier, P.; Galleni, M.; Kerff, F. Critical role of tryptophan 154 for the activity and stability of class D beta-lactamases (2009), Biochemistry, 48, 11252-11263.
[Drawz 2009] Drawz, S.M.; Bethel, C.R.; Hujer, K.M.; Hurless, K.N.; Distler, A.M.; Caselli, E.; Prati, F.; Bonomo, R.A. The role of a second-shell residue in modifying substrate and inhibitor interactions in the SHV beta-lactamase: a study of ambler position Asn276 (2009), Biochemistry, 48, 4557-4566.
[Ganta 2009] Ganta, S.R.; Perumal, S.; Pagadala, S.R.; Samuelsen, O.; Spencer, J.; Pratt, R.F.; Buynak, J.D. Approaches to the simultaneous inactivation of metallo- and serine-beta-lactamases (2009), Bioorg. Med. Chem. Lett., 19, 1618-1622.
[Docquier 2009] Docquier, J.D.; Calderone, V.; De Luca, F.; Benvenuti, M.; Giuliani, F.; Bellucci, L.; Tafi, A.; Nordmann, P.; Botta, M.; Rossolini, G.M.; Mangani, S. Crystal structure of the OXA-48 beta-lactamase reveals mechanistic diversity among class D carbapenemases (2009), Chem. Biol., 16, 540-547.
[Brown 2009] Brown, N.G.; Shanker, S.; Prasad, B.V.; Palzkill, T. Structural and biochemical evidence that a TEM-1 beta-lactamase N170G active site mutant acts via substrate-assisted catalysis (2009), J. Biol. Chem., 284, 33703-33712.
[De Wals 2009] De Wals, P.Y.; Doucet, N.; Pelletier, J.N. High tolerance to simultaneous active-site mutations in TEM-1 beta-lactamase: Distinct mutational paths provide more generalized beta-lactam recognition (2009), Protein Sci., 18, 147-160.
[Borgianni 2011] Borgianni, L.; Prandi, S.; Salden, L.; Santella, G.; Hanson, N.D.; Rossolini, G.M.; Docquier, J.D. Genetic context and biochemical characterization of the IMP-18 metallo-beta-lactamase identified in a Pseudomonas aeruginosa isolate from the United States (2011), Antimicrob. Agents Chemother., 55, 140-145.
[Santella 2011] Santella, G.; Docquier, J.D.; Gutkind, G.; Rossolini, G.M.; Radice, M. Purification and biochemical characterization of IMP-13 metallo-beta-lactamase (2011), Antimicrob. Agents Chemother., 55, 399-401.
[Fonseca 2011] Fonseca, F.; Arthur, C.J.; Bromley, E.H.; Samyn, B.; Moerman, P.; Saavedra, M.J.; Correia, A.; Spencer, J. Biochemical characterization of Sfh-I, a subclass B2 metallo-beta-lactamase from Serratia fonticola UTAD54 (2011), Antimicrob. Agents Chemother., 55, 5392-5395.
[Lee 2011] Lee, K.; Yum, J.H.; Yong, D.; Jeong, S.H.; Rossolini, G.M.; Docquier, J.D.; Chong, Y. Biochemical characterization of the TEM-107 extended-spectrum beta-lactamase in a Klebsiella pneumoniae isolate from South Korea (2011), Antimicrob. Agents Chemother., 55, 5930-5932.
[El Salabi 2012] El Salabi, A.; Borra, P.S.; Toleman, M.A.; Samuelsen, O.; Walsh, T.R. Genetic and biochemical characterization of a novel metallo-beta-lactamase, TMB-1, from an Achromobacter xylosoxidans strain isolated in Tripoli, Libya (2012), Antimicrob. Agents Chemother., 56, 2241-2245.
[Bonnin 2012] Bonnin, R.A.; Ocampo-Sosa, A.A.; Poirel, L.; Guet-Revillet, H.; Nordmann, P. Biochemical and genetic characterization of carbapenem-hydrolyzing beta-lactamase OXA-229 from Acinetobacter bereziniae (2012), Antimicrob. Agents Chemother., 56, 3923-3927.
[Pelto 2010] Pelto, R.B.; Pratt, R.F. Serendipitous discovery of alpha-hydroxyalkyl esters as beta-lactamase substrates (2010), Biochemistry, 49, 10496-10506.
[Adediran 2010] Adediran, S.; Cabaret, D.; Lohier, J.; Wakselman, M.; Pratt, R. Substituted aryl malonamates as new serine beta-lactamase substrates: structure-activity studies (2010), Bioorg. Med. Chem., 18, 282-291.
[Wong 2011] Wong, W.T.; Chan, K.C.; So, P.K.; Yap, H.K.; Chung, W.H.; Leung, Y.C.; Wong, K.Y.; Zhao, Y. Increased structural flexibility at the active site of a fluorophore-conjugated beta-lactamase distinctively impacts its binding toward diverse cephalosporin antibiotics (2011), J. Biol. Chem., 286, 31771-31780.
[Borgianni 2015] Borgianni, L.; De Luca, F.; Thaller, M.C.; Chong, Y.; Rossolini, G.M.; Docquier, J.D. Biochemical characterization of the POM-1 metallo-beta-lactamase from Pseudomonas otitidis (2015), Antimicrob. Agents Chemother., 59, 1755-1758.
[Hazra 2014] Hazra, S.; Xu, H.; Blanchard, J.S. Tebipenem, a new carbapenem antibiotic, is a slow substrate that inhibits the beta-lactamase from Mycobacterium tuberculosis (2014), Biochemistry, 53, 3671-3678.
[Makena 2015] Makena, A.; Brem, J.; Pfeffer, I.; Geffen, R.E.; Wilkins, S.E.; Tarhonskaya, H.; Flashman, E.; Phee, L.M.; Wareham, D.W.; Schofield, C.J. Biochemical characterization of New Delhi metallo-beta-lactamase variants reveals differences in protein stability (2015), J. Antimicrob. Chemother., 70, 463-469.
[Kristiansen 2015] Kristiansen, A.; Grgic, M.; Altermark, B.; Leiros, I. Properties and distribution of a metallo-beta-lactamase (ALI-1) from the fish pathogen Aliivibrio salmonicida LFI1238 (2015), J. Antimicrob. Chemother., 70, 766-772.
[Kumar 2018] Kumar, G.; Biswal, S.; Nathan, S.; Ghosh, A.S. Glutamate residues at positions 162 and 164 influence the beta-lactamase activity of SHV-14 obtained from Klebsiella pneumoniae (2018), FEMS Microbiol. Lett., 365, fnx259 .
[Bansal 2017] Bansal, A.; Kar, D.; Pandey, S.D.; Matcha, A.; Kumar, N.G.; Nathan, S.; Ghosh, A.S. A tyrosine residue along with a glutamic acid of the omega-like loop governs the beta-lactamase activity of MSMEG_4455 in Mycobacterium smegmatis (2017), Protein J., 36, 220-227 .